albendazole monooxygenase (sufoxide-forming)
Rhea reaction RHEA:55928

Enzyme classification: EC 1.14.14.73, albendazole monooxygenase (sufoxide-forming)
Equation: fenbendazole + reduced [NADPH--hemoprotein reductase] + O2 = fenbendazole S-oxide + oxidized [NADPH--hemoprotein reductase] + H2O + H(+)
Left side:
- fenbendazole: CHEBI:77092; formula C15H13N3O2S, charge 0; SMILES COC(=O)Nc1nc2cc(Sc3ccccc3)ccc2[nH]1
- reduced [NADPH--hemoprotein reductase]: GENERIC:11964; reactive part FMNH2 (CHEBI:57618)
- O2 [dioxygen]: CHEBI:15379; formula O2, charge 0; SMILES O=O
Right side:
- fenbendazole S-oxide [oxfendazole]: CHEBI:35812; formula C15H13N3O3S, charge 0; SMILES COC(=O)Nc1nc2cc(S(=O)c3ccccc3)ccc2[nH]1
- oxidized [NADPH--hemoprotein reductase]: GENERIC:11965; reactive part FMN (CHEBI:58210)
- H2O [water]: CHEBI:15377; formula H2O, charge 0; SMILES O
- H(+) [hydron]: CHEBI:15378; formula H, charge 1; SMILES [H+]
Reaction SMILES (left to right): COC(=O)N/C1=N/C2=CC(SC3=CC=CC=C3)=CC=C2N1.CC1=C(C)C=C2C(=C1)NC1=C(NC(=O)NC1=O)N2C[C@H](O)[C@H](O)[C@H](O)COP(=O)([O-])[O-].O=O>>COC(=O)NC1=NC2=C\C(S(=O)C3=CC=CC=C3)=C/C=C\2N1.CC1=C(C)C=C2C(=C1)/N=C1/C(=O)[N-]C(=O)N=C1N2C[C@H](O)[C@H](O)[C@H](O)COP(=O)([O-])[O-].[H]O[H].[H+]
Status: approved, chemically balanced.
Cross-references: MetaCyc RXN-19054; KEGG R12068

Enzymes curated in Swiss-Prot (2 proteins, 1 organisms):
- Homo sapiens (Human): CYP3A4, Cytochrome P450 3A4 (P08684; experimental; PMID:10759686); CYP2J2, Cytochrome P450 2J2 (P51589; physiological direction left-to-right; experimental; PMID:23959307)

Literature: PMID:7736906, PMID:19923256, PMID:10759686, PMID:23959307, PMID:11137466
